# Carminomycin
KEGG compound C12432

## Properties
  Formula: C26H27NO10
  Exact mass: 513.1635
  Mol weight: 513.49

## Reactions
  13-Dihydrocarminomycin + NADPH + H+ + Oxygen <=> Carminomycin + NADP+ + 2 H2O (R06692, EC 1.14.13.181)
  Carminomycin + S-Adenosyl-L-methionine <=> Daunorubicin + S-Adenosyl-L-homocysteine (R06693, EC 2.1.1.292)

## Pathways
  Biosynthesis of type II polyketide products (map01057)
  Biosynthesis of secondary metabolites (map01110)

## Classification
  Lipids > PK  Polyketides > PK13 Aromatic polyketides > PK1305 Anthracyclinones

## Cross-references
  CAS: 39472-31-6
  PubChem: 582822
  ChEBI: 31359
  J-GLOBAL: J2.200.177I
